EC 1.14.19.71: fumitremorgin C synthase (BRENDA)
Synonyms: EC 1.14.21.10, ftmE
BRENDA pathways: fumitremorgin biosynthesis
MetaCyc pathways: fumitremorgin C biosynthesis

Kato, N.; Suzuki, H.; Takagi, H.; Asami, Y.; Kakeya, H.; Uramoto, M.; Usui, T.; Takahashi, S.; Sugimoto, Y.; Osada, H. Identification of cytochrome P450s required for fumitremorgin biosynthesis in Aspergillus fumigatus (2009), ChemBioChem, 10, 920-928.
Organisms: Aspergillus fumigatus, Aspergillus fumigatus BM939
Protein: ftmE (B9WZX4) [Aspergillus fumigatus, Aspergillus fumigatus BM939]
Natural substrates and products: tryprostatin A + [reduced NADPH-hemoprotein reductase] + O2 -> fumitremorgin C + [oxidized NADPH-hemoprotein reductase] + H2O [Aspergillus fumigatus, Aspergillus fumigatus BM939]
Substrates and products: the enzyme preferably dephosphorylates disaccharides containing an O-aglycosyl linkage [Aspergillus fumigatus, Aspergillus fumigatus BM939]; tryprostatin B + [reduced NADPH-hemoprotein reductase] + O2 -> demethoxyfumitremorgin C + [oxidized NADPH-hemoprotein reductase] + H2O [Aspergillus fumigatus, Aspergillus fumigatus BM939]
Cofactors: heme (heme-thiolate protein (P-450)) [Aspergillus fumigatus]
Function: physiological function (the enzyme is involved in the biosynthetic pathway of several indole alkaloids such as fumitremorgins and verruculogen) [Aspergillus fumigatus]
Cloning: expressed in Saccharomyces cerevisiae [Aspergillus fumigatus]
Names used: ftmE [Aspergillus fumigatus]